Peptidoglycan biosynthesis in Treponema denticola (strain ATCC 35405 / DSM 14222 / CIP 103919 / JCM 8153 / KCTC 15104)

Class: Cell wall biogenesis

Member: D-alanine--D-alanine ligase, gene ddl (TDE_2385), UniProt Q73JN2, EC 6.3.2.4
  2 D-alanine + ATP = D-alanyl-D-alanine + ADP + phosphate + H(+) [RHEA:11224]
  Cofactors: Mg(2+), Mn(2+)
  Location: Cytoplasm
  Evidence for the pathway: by sequence model
Member: UDP-N-acetylglucosamine 1-carboxyvinyltransferase, gene murA (TDE_0641), UniProt Q73Q03, EC 2.5.1.7
  phosphoenolpyruvate + UDP-N-acetyl-alpha-D-glucosamine = UDP-N-acetyl-3-O-(1-carboxyvinyl)-alpha-D-glucosamine + phosphate [RHEA:18681]
  Location: Cytoplasm
  Evidence for the pathway: by sequence model
Member: UDP-N-acetylenolpyruvoylglucosamine reductase, gene murB (TDE_0093), UniProt Q73RJ5, EC 1.3.1.98
  UDP-N-acetyl-alpha-D-muramate + NADP(+) = UDP-N-acetyl-3-O-(1-carboxyvinyl)-alpha-D-glucosamine + NADPH + H(+) [RHEA:12248]
  Cofactors: FAD
  Location: Cytoplasm
  Function: Cell wall formation.
  Evidence for the pathway: by sequence model
Member: UDP-N-acetylmuramyl-tripeptide synthetase, gene murE (TDE_0825), UniProt Q73PH4, EC 6.3.2.-
  Location: Cytoplasm
  Function: Catalyzes the addition of an amino acid to the nucleotide precursor UDP-N-acetylmuramoyl-L-alanyl-D-glutamate (UMAG) in the biosynthesis of bacterial cell-wall peptidoglycan.
  Evidence for the pathway: by sequence model
Member: UDP-N-acetylglucosamine--N-acetylmuramyl-(pentapeptide) pyrophosphoryl-undecaprenol N-acetylglucosamine transferase, gene murG (TDE_1974), UniProt Q73L91, EC 2.4.1.227
  di-trans,octa-cis-undecaprenyl diphospho-N-acetyl-alpha-D-muramoyl-L-alanyl-D-glutamyl-meso-2,6-diaminopimeloyl-D-alanyl-D-alanine + UDP-N-acetyl-alpha-D-glucosamine = di-trans,octa-cis-undecaprenyl diphospho-[N-acetyl-alpha-D-glucosaminyl-(1->4)]-N-acetyl-alpha-D-muramoyl-L-alanyl-D-glutamyl-meso-2,6-diaminopimeloyl-D-alanyl-D-alanine + UDP + H(+) [RHEA:31227]
  Location: Cell inner membrane; Peripheral membrane protein; Cytoplasmic side
  Evidence for the pathway: by sequence model
